Ryanodine Receptor Gating Kinetics in Cardiac Muscle (CellML model, repository ModelEngineering/ExplorerSB)

Publication: PMID 10051521

This model runs in OpenCell and COR, and the units are consistent throughout. The current model only describes a single RyR gating scheme, while the paper tests different gating schemes coupled with other dyadic components to recreate ion flows. As these are not described in great depth, this model is likely to remain incomplete and unable to recreate published results. Initial conditions used here are guesses.
ABSTRACT: In cardiac muscle, release of activator calcium from the sarcoplasmic reticulum occurs by calcium-induced calcium release through ryanodine receptors (RyRs), which are clustered in a dense, regular, two-dimensional lattice array at the diad junction. We simulated numerically the stochastic dynamics of RyRs and L-type sarcolemmal calcium channels interacting via calcium nano-domains in the junctional cleft. Four putative RyR gating schemes based on single-channel measurements in lipid bilayers all failed to give stable excitation-contraction coupling, due either to insufficiently strong inactivation to terminate locally regenerative calcium-induced calcium release or insufficient cooperativity to discriminate against RyR activation by background calcium. If the ryanodine receptor was represented, instead, by a phenomenological four-state gating scheme, with channel opening resulting from simultaneous binding of two Ca2+ ions, and either calcium-dependent or activation-linked inactivation, the simulations gave a good semiquantitative accounting for the macroscopic features of excitation-contraction coupling. It was possible to restore stability to a model based on a bilayer-derived gating scheme, by introducing allosteric interactions between nearest-neighbor RyRs so as to stabilize the inactivated state and produce cooperativity among calcium binding sites on different RyRs. Such allosteric coupling between RyRs may be a function of the foot process and lattice array, explaining their conservation during evolution.
The original paper reference is cited below:
Local Control Models of Cardiac Excitation-Contraction Coupling A Possible Role for Allosteric Interactions between Ryanodine Receptors, Michael D. Stern, Long-Sheng Song, Heping Cheng, James S.K. Sham, Huang Tian Yang, Kenneth R. Boheler and Eduardo Rios, 1999, The Journal Of General Physiology, 113, 469-489. PubMed ID: 10051521

Component R
  values: R = 1
  d(R)/dtime = kom * O + kim * RI - (ko * Ca^2 * R + ki * Ca * R)
Component O
  values: O = 1
  d(O)/dtime = kim * I + ko * Ca^2 * R - (kom * O + ki * Ca * O)
Component I
  values: I = 1
  d(I)/dtime = ki * Ca * O + ko * Ca^2 * RI - (kim * I + kom * I)
Component RI
  values: RI = 1
  d(RI)/dtime = ki * Ca * R + kom * I - (kim * RI + ko * Ca^2 * RI)
Component reaction_constants
  values: Ca = 0.0001 millimolar, ki = 0.5 second order rate constant, ko = 35 third order rate constant, kim = 0.005 first order rate constant, kom = 0.06 first order rate constant